Regulon: PhsR regulon
Species: Vibrio fischeri ES114
Database: RegPrecise 3
Biological process: Thiosulfate reduction
Effector: Thiosulfate
Regulator family: LuxR
Regulator locus tag: VF_A0103
Regulog: PhsR - Vibrionales
Regulator type: Transcription factor
Regulation mode: activator
Size: 6 genes in 2 operons
Method: comparative genomics reconstruction; positions are relative to the first gene's start codon

Regulated operons:
Operon sirA-sirC-sirB-yceA
  Site: ATTATTGTGGTTTACCACAATAGT at -224 (score 7.5)
  sirA (VF_A0101): Predicted sulfide reductase, catalytic and NADH- and FAD-binding subunit
  sirC (VF_A0100): Predicted sulfide reductase, anchor subunit
  sirB (VF_A0099): Predicted sulfide reductase, FeS cluster subunit
  yceA (VF_A0098): Predicted thiosulfate sulfurtransferase
Operon phsS-phsR
  Site: ACTATTGTGGTAAACCACAATAAT at -212 (score 7.5)
  phsS (VF_A0102): Thiosulfate reduction sensor protein PhsS
  phsR (VF_A0103): Thiosulfate reduction response regulator protein PhsR, LuxR family
